PARP12: innate immunity interactions
Curated in InnateDB. Organism: Homo sapiens.

Bcl11b physically associates with PARP12 promoter (physical association; Bcl11b DNA). chromatin immunoprecipitation assay, epithelial cell, embryonic kidney cell line, PMID 24623795
CCNT1 physically associates with PARP12 promoter (physical association). chromatin immunoprecipitation assay, epithelial cell, embryonic kidney cell line, PMID 24623795
CDK9 physically associates with PARP12 promoter (physical association). chromatin immunoprecipitation assay, epithelial cell, embryonic kidney cell line, PMID 24623795
HEXIM1 physically associates with PARP12 promoter (physical association). chromatin immunoprecipitation assay, epithelial cell, embryonic kidney cell line, PMID 24623795
RNF2 (RING1B) physically associates with PARP12 (physical association). coimmunoprecipitation, epithelial cell, prostate gland, PMID 24457600